HuR and/or AUF1 differentially regulate mRNAs encoding cell cycle and Erk1/Erk2 Mapk signaling-related genes in MCT-1–transformed cells
Identification of Transformation-Related Pathways in a Breast Epithelial Cell Model Using a Ribonomics Approach. Krystyna Mazan-Mamczarz, et al. Cancer Res. ;68(19):7730-7735. PMC2692251, F2

HuR and/or AUF1 differentially regulate mRNAs encoding cell cycle and Erk1/Erk2 Mapk signaling-related genes in MCT-1–transformed cells. mRNAs from HuR and/or AUF1 IP materials differentially expressed in transformed cells were visualized on KEGG cell cycle (A) and BioCarta (B) Erk1/Erk2 Mapk signaling pathway maps. Known pathway-related genes and their relations are shown. Genes showing altered association with HuR and/or AUF1 in transformed phenotype are colored (A) or framed (B) as indicated. Arrows indicate an increased or decreased association with HuR/AUF1 in malignant cells. All genes found to be altered in each pathway are listed in Supplementary Tables S2 and S3.

Text mining of the figure suggests these Homo sapiens genes: SHE, SOST, SON
